Data on one enzyme class from the literature (BRENDA)

Braga, D.; Last, D.; Hasan, M.; Guo, H.; Leichnitz, D.; Uzum, Z.; Richter, I.; Schalk, F.; Beemelmanns, C.; Hertweck, C.; Lackner, G. Metabolic pathway rerouting in Paraburkholderia rhizoxinica evolved long-overlooked derivatives of coenzyme F420 (2019), ACS Chem. Biol., 14, 2088-2094 .
Organisms: Methanocaldococcus jannaschii, Methanocaldococcus jannaschii ATCC 43067, Mycetohabitans rhizoxinica
Natural substrates and products: phosphoenolpyruvate + GTP -> enolpyruvoyl-2-diphospho-5'-guanosine + diphosphate [Methanocaldococcus jannaschii, Mycetohabitans rhizoxinica, Methanocaldococcus jannaschii ATCC 43067]
Substrates and products: CofC from Methanocaldococcus jannaschii accepts 2-phospholactate (96.5%, reaction of EC 2.7.7.68), and phosphoenolpyruvate (3.5%) [Methanocaldococcus jannaschii, Methanocaldococcus jannaschii ATCC 43067]; CofC from Paraburkholderia rhizoxinica accepts 3-phosphoglycerate (72.7%), 2-phospholactate (23.4%), and phosphoenolpyruvate (3.9%) [Mycetohabitans rhizoxinica]
Cloning: expression in Escherichia coli [Methanocaldococcus jannaschii, Mycetohabitans rhizoxinica]
Application: synthesis (the 3PG-F420 biosynthetic gene cluster is fully functional in Escherichia coli, enabling convenient production of the cofactor by fermentation) [Methanocaldococcus jannaschii, Mycetohabitans rhizoxinica]

Bashiri, G.; Antoney, J.; Jirgis, E.NM.; Shah, M.V.; Ney, B.; Copp, J.; Stuteley, S.M.; Sreebhavan, S.; Palmer, B.; Middleditch, M.; Tokuriki, N.; Greening, C.; Scott, C.; Baker, E.N.; Jackson, C.J. A revised biosynthetic pathway for the cofactor F420 in prokaryotes (2019), Nat. Commun., 10, 1558 .
Organisms: Methanocaldococcus jannaschii, Methanocaldococcus jannaschii ATCC 43067, Methanocaldococcus jannaschii DSM 2661, Methanocaldococcus jannaschii JAL-1, Methanocaldococcus jannaschii JCM 10045, Methanocaldococcus jannaschii NBRC 100440, Mycobacterium tuberculosis, Mycobacterium tuberculosis ATCC 25618, Mycobacterium tuberculosis H37Rv
Natural substrates and products: phosphoenolpyruvate + GTP -> enolpyruvoyl-2-diphospho-5'-guanosine + diphosphate [Methanocaldococcus jannaschii, Mycobacterium tuberculosis, Methanocaldococcus jannaschii NBRC 100440, Methanocaldococcus jannaschii DSM 2661, Methanocaldococcus jannaschii ATCC 43067, Methanocaldococcus jannaschii JAL-1, Mycobacterium tuberculosis H37Rv, Mycobacterium tuberculosis ATCC 25618, Methanocaldococcus jannaschii JCM 10045]
Substrates and products: enzyme Mj-CofC can also catalyze the reaction with ATP, albeit to a lesser extent. No activity with 2-phospho-L-lactate. The CofC enzyme is only active in the presence of FbiA, the inferred intermediate enolpyruvyldiphospho-5'-guanosine (EPPG) is expected to be unstable [Methanocaldococcus jannaschii, Methanocaldococcus jannaschii NBRC 100440, Methanocaldococcus jannaschii DSM 2661, Methanocaldococcus jannaschii ATCC 43067, Methanocaldococcus jannaschii JAL-1, Methanocaldococcus jannaschii JCM 10045]; enzyme Mtb-FbiD exclusively utilizes GTP to produce dehydro-F420-0. No activity with 2-phospho-L-lactate. The FbiD enzyme is only active in the presence of FbiA, the inferred intermediate enolpyruvyldiphospho-5'-guanosine (EPPG) is expected to be unstable [Mycobacterium tuberculosis, Mycobacterium tuberculosis H37Rv, Mycobacterium tuberculosis ATCC 25618]
Function: evolution (structure comparisons of bacterial FbiD and archaeal CofC enzymes. Mtb-FbiD adopts the same MobA-like nucleoside triphosphate transferase family protein fold as CofC: central 7-stranded beta-sheet (six parallel strands and one antiparallel), with alpha-helices packed on either side. But Mtb-FbiD lacks the protruding hairpin that is important for dimer formation in CofC) [Methanocaldococcus jannaschii, Mycobacterium tuberculosis]; metabolism (archaeal guanylyltransferase CofC, along with its the bacterial homologue FbiD, accepts ohosphoenolpyruvate, rather than 2-phospho-L-lactate, as the substrate, leading to the formation of the intermediate dehydro-F420-0. The enzyme is involved in the F420-0 biosynthetic pathway, overview. Dehydro-F420-0 is a bona fide metabolic intermediate that can be converted to mature F420 by FbiB in an FMNH2-dependent fashion) [Methanocaldococcus jannaschii]; metabolism (the guanylyltransferase FbiD, along with its archaeal homologue CofC, accepts phosphoenolpyruvate, rather than 2-phospho-L-lactate, as the substrate, leading to the formation of the intermediate dehydro-F420-0. The C-terminal domain of FbiB then utilizes FMNH2 to reduce dehydro-F420-0, which produces mature F420 species when combined with the gamma-glutamyl ligase activity of the N-terminal domain. The enzyme is involved in the F420-0 biosynthetic pathway, overview. Dehydro-F420-0 is a bona fide metabolic intermediate that can be converted to mature F420 by FbiB in an FMNH2-dependent fashion) [Mycobacterium tuberculosis]; docking of dehydro-F420-0 into the FMNH2-bound structure of FbiD. The methylene group of dehydro F420-0 is accommodated by a small hydrophobic pocket mostly comprised of P289 and M372 allowing it to be positioned above the N5 atom of FMNH2, in a plausible Michaelis complex for hydride transfer. The phosphoenolpyruvyl group of dehydro-F420-0 most likely samples conformations within this pocket where it can be reduced [Mycobacterium tuberculosis]; physiological function (guanylyltransferase FbiD accepts phosphoenolpyruvate, rather than 2-phospho-L-lactate, as the substrate, leading to the formation of the intermediate dehydro-F420-0. The C-terminal domain of gamma-glutamyl ligase FbiB then utilizes FMNH2 to reduce dehydro-F420-0, which produces mature F420 species when combined with the gamma-glutamyl ligase activity of the N-terminal domain. Expression of the FbiABCD cluster is sufficient to produce F420 in Escherichia coli) [Mycobacterium tuberculosis]; physiological function (archaeal guanylyltransferase CofC, along with its the bacterial homologue FbiD, accepts phosphoenolpyruvate, rather than 2-phospho-L-lactate, as the substrate, leading to the formation of the intermediate dehydro-F420-0) [Methanocaldococcus jannaschii]; physiological function (the guanylyltransferase FbiD, along with its archaeal homologue CofC, accepts phosphoenolpyruvate, rather than 2-phospho-L-lactate, as the substrate, leading to the formation of the intermediate dehydro-F420-0) [Mycobacterium tuberculosis]
Variants: expression of the enzyme and by construction of a functional F420 biosynthetic pathway in Escherichia coli, an organism that does not normally produce F420, at levels comparable to some native F420-producing organisms [Methanocaldococcus jannaschii]; expression of the enzyme and by construction of a functional F420 biosynthetic pathway in Escherichia coli, an organism that does not normally produce F420, at levels comparable to some native F420-producing organisms. Expression of fbiABCD is sufficient to produce F420 in Escherichia coli [Mycobacterium tuberculosis]
Crystal structure: native structure, to 1.99 A resolution, in complex with phosphoenolpyruvate, to 2.18 A resolution [Mycobacterium tuberculosis]; purified recombinant wild-type and SeMet-labeled enzyme FbiD in apoform and in complex with phosphoenolpyruvate, X-ray diffraction structure determination and analysis at 1.99-2.33 A resolution [Mycobacterium tuberculosis]
Cloning: gene cofC, recombinant expression in Escherichia coli [Methanocaldococcus jannaschii]; gene fbiD, recombinant expression in Escherichia coli [Mycobacterium tuberculosis]

Ney, B.; Ahmed, F.; Carere, C.; Biswas, A.; Warden, A.; Morales, S.; Pandey, G.; Watt, S.; Oakeshott, J.; Taylor, M.; Stott, M.; Jackson, C.; Greening, C. The methanogenic redox cofactor F420 is widely synthesized by aerobic soil bacteria (2016), ISME J., 11, 125-137 .
Organisms: Mycolicibacterium smegmatis, Mycolicibacterium smegmatis ATCC 700084, Thermomicrobium roseum, Thermomicrobium roseum ATCC 27502, Thermomicrobium roseum DSM 5159, Thermomicrobium roseum P-2
Natural substrates and products: phosphoenolpyruvate + GTP -> enolpyruvoyl-2-diphospho-5'-guanosine + diphosphate [Mycolicibacterium smegmatis, Thermomicrobium roseum, Thermomicrobium roseum P-2, Mycolicibacterium smegmatis ATCC 700084, Thermomicrobium roseum ATCC 27502, Thermomicrobium roseum DSM 5159]
Function: evolution (analysis of the evolution of the F420 biosynthesis enzymes (CofC, CofD, CofE, CofG and CofH) to understand the origin and distribution of the cofactor, phylogenetic analysis and tree, overview. F420 biosynthesis pathways evolved through bacterial-to-archaeal horizontal gene transfers) [Mycolicibacterium smegmatis, Thermomicrobium roseum]
Cloning: gene fbiD, DNA and amino acid sequence determination and analysis, phylogenetic analysis and tree [Mycolicibacterium smegmatis, Thermomicrobium roseum]

Enzyme: EC 2.7.7.105: phosphoenolpyruvate guanylyltransferase.
MetaCyc pathways: factor 420 biosynthesis II (mycobacteria)
Braga 2019, Protein: cofC (Q58297) [Methanocaldococcus jannaschii, Methanocaldococcus jannaschii ATCC 43067]
Braga 2019, Names used: cofC [Methanocaldococcus jannaschii, Mycetohabitans rhizoxinica]; fbiD [Methanocaldococcus jannaschii, Mycetohabitans rhizoxinica]
Bashiri 2019, Protein: cofC (Q58297) (Methanococcus jannaschii) [Methanocaldococcus jannaschii, Methanocaldococcus jannaschii ATCC 43067, Methanocaldococcus jannaschii DSM 2661, Methanocaldococcus jannaschii JAL-1, Methanocaldococcus jannaschii JCM 10045, Methanocaldococcus jannaschii NBRC 100440]; fbiD (P9WP83) [Mycobacterium tuberculosis, Mycobacterium tuberculosis ATCC 25618, Mycobacterium tuberculosis H37Rv]
Bashiri 2019, Names used: cofC [Methanocaldococcus jannaschii]; fbiD [Mycobacterium tuberculosis, Methanocaldococcus jannaschii]; guanylyltransferase [Methanocaldococcus jannaschii, Mycobacterium tuberculosis]; Mj-CofC [Methanocaldococcus jannaschii]; MJ0887 [Methanocaldococcus jannaschii]; cf. 2.7.7.68 [Methanocaldococcus jannaschii]; Mtb-FbiD [Mycobacterium tuberculosis]; Rv2983 [Mycobacterium tuberculosis]
Ney 2016, Protein: fbiD (A0QUZ4) [Mycolicibacterium smegmatis, Mycolicibacterium smegmatis ATCC 700084]; fbiD (B9L4T8) [Thermomicrobium roseum, Thermomicrobium roseum ATCC 27502, Thermomicrobium roseum DSM 5159, Thermomicrobium roseum P-2]
Ney 2016, Names used: cofC [Mycolicibacterium smegmatis, Thermomicrobium roseum]; fbiD [Mycolicibacterium smegmatis, Thermomicrobium roseum]